Insight Into Nicotinamide Adenine Dinucleotide Homeostasis as a Targetable Metabolic Pathway in Colorectal Cancer
Insight Into Nicotinamide Adenine Dinucleotide Homeostasis as a Targetable Metabolic Pathway in Colorectal Cancer. Giorgia Colombo, et al. Front Pharmacol. 2021;12:758320. PMC8645963, F2

Drugs or molecules that have been postulated as effective in CRC and that target NADPH routes. G6PH: glucose 6-phosphate dehydrogenase, NADK: NAD kinase, CPT: carnitine palmitoyl transferase, ME: malic enzyme, IDH: isocitrate dehydrogenase, GAPDH: glyceraldehyde 3-phosphate dehydrogenase. Created with BioRender.com.

Automatic matches of the figure's words to Homo sapiens gene names (unchecked): GAPDH, NADK, G6PD, IDH1, IDH2, ME3, ME1, ME2
